Relations of Homo sapiens RBM15B in Comparative Toxicogenomics Database, through Pathway Commons
Gene-to-gene relations here were derived automatically, often by joining two papers through a shared chemical. They need not mean that one gene acts on the other.

RBM15B is affected by (-)-epigallocatechin 3-gallate [PMID 22079256]; 3',5'-cyclic UMP; 5-aza-2'-deoxycytidine [PMID 23300844]; CGP 52608 [PMID 28238834]; Copper [PMID 20971185]; FR900359 [PMID 37730182]; aristolochic acid A [PMID 33212167]; benzo[a]pyrene [PMID 27901495]; bisphenol A [PMID 33376534]; butanal [PMID 26079696]; caffeine [PMID 35688186]; cisplatin [PMID 23300844]; cobalt dichloride [PMID 19320972]; coumarin [PMID 35688186]; cyclosporin A [PMID 25562108]; diazinon [PMID 22964155]; disodium selenite [PMID 18175754]; folic acid [PMID 21867686]; ivermectin [PMID 32959892]; methyl methanesulfonate [PMID 23649840]; pentanal [PMID 26079696]; potassium chromate [PMID 22079256]; quercitrin [PMID 25193878]; ribonucleotide; sodium arsenite [PMID 17879257].
RBM15B is affected by temozolomide [PMID 31758290]; urethane [PMID 28818685]; valproic acid [PMID 21427059, 29154799].
RBM15B is in a complex with RORA.